iECP_1309: Alternate Carbon Metabolism
Organism: Escherichia coli 536
174 reactions and 151 genes.

1. Arabinose-5-phosphate isomerase, EC 5.3.1.13
   D-Ribulose 5-phosphate <=> D-Arabinose 5-phosphate  (cytosol)
   Genes: ECP_3285 or ECP_2668

2. Alpha-amylase
   1,4-alpha-D-glucan => Maltohexaose  (cytosol)
   Genes: ECP_1861

3. Amylomaltase (maltohexaose), EC 2.4.1.25
   Maltose + Maltohexaose => D-Glucose + Maltoheptaose  (cytosol)
   Genes: ECP_3502

4. D-glucose O-acetyltransferase, EC 2.3.1.79
   Acetyl-CoA + D-Glucose <=> 6-Acetyl-D-glucose + CoA  (cytosol)
   Genes: ECP_0520

5. Xylose isomerase, EC 5.3.1.5
   D-Glucose <=> D-Fructose  (cytosol)
   Genes: ECP_3668

6. Hexokinase (D-fructose:ATP), EC 2.7.1.1, 2.7.1.4
   ATP + D-Fructose => ADP + D-Fructose 6-phosphate + H+  (cytosol)
   Genes: ECP_0454

7. Allulose 6-phosphate epimerase, EC 5.1.3.-
   Allulose 6-phosphate <=> D-Fructose 6-phosphate  (cytosol)
   Genes: ECP_4327

8. D-fructose 6-phosphate phosphatase
   D-Fructose 6-phosphate + H2O => D-Fructose + Phosphate  (cytosol)
   Genes: ECP_0835

9. Mannose-6-phosphate isomerase, EC 5.3.1.8
   D-Mannose 6-phosphate <=> D-Fructose 6-phosphate  (cytosol)
   Genes: ECP_1557

10. Mannitol-1-phosphate 5-dehydrogenase, EC 1.1.1.17
   D-Mannitol 1-phosphate + NAD+ <=> D-Fructose 6-phosphate + H+ + NADH  (cytosol)
   Genes: ECP_3698

11. Sorbitol-6-phosphate dehydrogenase, EC 1.1.1.140
   NAD+ + D-Sorbitol 6-phosphate <=> D-Fructose 6-phosphate + H+ + NADH  (cytosol)
   Genes: ECP_2665

12. Maltodextrin glucosidase (maltoheptaose), EC 3.2.1.20
   H2O + Maltoheptaose => D-Glucose + Maltohexaose  (cytosol)
   Genes: ECP_0462

13. Maltodextrin glucosidase (maltohexaose), EC 3.2.1.20
   H2O + Maltohexaose => D-Glucose + Maltopentaose  (cytosol)
   Genes: ECP_0462

14. Amylomaltase (maltopentaose), EC 2.4.1.25
   Maltose + Maltopentaose => D-Glucose + Maltohexaose  (cytosol)
   Genes: ECP_3502

15. Maltodextrin phosphorylase (maltohexaose), EC 2.4.1.1
   Maltohexaose + Phosphate <=> D-Glucose 1-phosphate + Maltopentaose  (cytosol)
   Genes: ECP_3503

16. Maltodextrin phosphorylase (maltopentaose), EC 2.4.1.1
   Maltopentaose + Phosphate <=> D-Glucose 1-phosphate + Maltotetraose  (cytosol)
   Genes: ECP_3503

17. Maltodextrin phosphorylase (maltoheptaose), EC 2.4.1.1
   Maltoheptaose + Phosphate <=> D-Glucose 1-phosphate + Maltohexaose  (cytosol)
   Genes: ECP_3503

18. Phosphoglucomutase, EC 5.4.2.2, 5.4.2.8, 5.4.2.5
   D-Glucose 1-phosphate <=> D-Glucose 6-phosphate  (cytosol)
   Genes: ECP_2655 or ECP_0709

19. Alpha,alpha-trehalose-phosphate synthase (UDP-forming), EC 2.4.1.15
   D-Glucose 6-phosphate + UDPglucose => H+ + Alpha,alpha'-Trehalose 6-phosphate + UDP  (cytosol)
   Genes: ECP_1838

20. Trehalose-6-phosphate hydrolase, EC 3.2.1.93, 3.2.1.122
   H2O + Alpha,alpha'-Trehalose 6-phosphate => D-Glucose 6-phosphate + D-Glucose  (cytosol)
   Genes: ECP_4488

21. Trehalose-phosphatase, EC 3.1.3.12
   H2O + Alpha,alpha'-Trehalose 6-phosphate => Phosphate + Trehalose  (cytosol)
   Genes: ECP_1839

22. Alpha,alpha-trehalase, EC 3.2.1.28
   H2O + Trehalose => 2 D-Glucose  (cytosol)
   Genes: ECP_3619

23. UDPglucose--hexose-1-phosphate uridylyltransferase, EC 2.7.7.12
   Alpha-D-Galactose 1-phosphate + UDPglucose <=> D-Glucose 1-phosphate + UDPgalactose  (cytosol)
   Genes: ECP_0769

24. UDPglucose 4-epimerase, EC 5.1.3.2
   UDPglucose <=> UDPgalactose  (cytosol)
   Genes: ECP_0770

25. Amylomaltase (maltotetraose), EC 2.4.1.25
   Maltose + Maltotetraose => D-Glucose + Maltopentaose  (cytosol)
   Genes: ECP_3502

26. Maltodextrin glucosidase (maltopentaose), EC 3.2.1.20, 3.2.1.74
   H2O + Maltopentaose => D-Glucose + Maltotetraose  (cytosol)
   Genes: ECP_0462

27. Maltodextrin glucosidase (maltotetraose)
   H2O + Maltotetraose => D-Glucose + Maltotriose  (cytosol)
   Genes: ECP_0462

28. Amylomaltase (maltotriose), EC 2.4.1.25
   Maltose + Maltotriose => D-Glucose + Maltotetraose  (cytosol)
   Genes: ECP_3502

29. Maltodextrin glucosidase (maltotriose), EC 3.2.1.20
   H2O + Maltotriose => D-Glucose + Maltose  (cytosol)
   Genes: ECP_0462

30. Maltose O-acetyltransferase, EC 2.3.1.79
   Acetyl-CoA + Maltose <=> Acetyl-maltose + CoA  (cytosol)
   Genes: ECP_0520

31. Alpha-amylase (periplasm)
   1,4-alpha-D-glucan => Maltohexaose  (periplasm)
   Genes: ECP_3675

32. Arbutin 6-phosphate glucohydrolase, EC 3.2.1.86
   Arbutin 6-phosphate + H2O => D-Glucose 6-phosphate + Hydroquinone  (cytosol)
   Genes: ECP_2895

33. N-acetylmuramate 6-phosphate hydrolase, EC 4.2.1.126
   N-acetylmuramate 6-phosphate + H2O => N-Acetyl-D-glucosamine 6-phosphate + D-Lactate  (cytosol)
   Genes: ECP_2450

34. N-acetylglucosamine-6-phosphate deacetylase, EC 3.5.1.25
   N-Acetyl-D-glucosamine 6-phosphate + H2O => Acetate + D-Glucosamine 6-phosphate  (cytosol)
   Genes: ECP_0689

35. Glucosamine-6-phosphate deaminase, EC 3.5.99.6
   D-Glucosamine 6-phosphate + H2O => D-Fructose 6-phosphate + Ammonium  (cytosol)
   Genes: ECP_0690

36. N-acetylmannosamine 6-phosphate epimerase, EC 5.1.3.9
   N-Acetyl-D-mannosamine 6-phosphate <=> N-Acetyl-D-glucosamine 6-phosphate  (cytosol)
   Genes: ECP_3306

37. Acetyl-CoA:acetoacetyl-CoA transferase, EC 2.8.3.9, 2.8.3.8
   Acetoacetate + Acetyl-CoA => Acetoacetyl-CoA + Acetate  (cytosol)
   Genes: atoD and ECP_2266

38. N-Acetylneuraminate lyase, EC 4.1.3.3
   N-Acetylneuraminate => N-Acetyl-D-mannosamine + Pyruvate  (cytosol)
   Genes: ECP_3308

39. N-acetyl-D-mannosamine kinase, EC 2.7.1.60
   N-Acetyl-D-mannosamine + ATP => N-Acetyl-D-mannosamine 6-phosphate + ADP + H+  (cytosol)
   Genes: ECP_3305

40. 2-dehydro-3-deoxy-6-phosphogalactonate aldolase, EC 4.1.2.21, 4.1.2.55
   2-Dehydro-3-deoxy-D-galactonate 6-phosphate <=> Glyceraldehyde 3-phosphate + Pyruvate  (cytosol)
   Genes: ECP_3894

41. Tagatose-bisphosphate aldolase, EC 4.1.2.40
   D-Tagatose 1,6-biphosphate <=> Dihydroxyacetone phosphate + Glyceraldehyde 3-phosphate  (cytosol)
   Genes: (ECP_3222 and ECP_3229) or (ECP_2133 and ECP_2134)

42. Glycerol-3-phosphate dehydrogenase (NADP), EC 1.1.1.94
   Glycerol 3-phosphate + NADP+ <=> Dihydroxyacetone phosphate + H+ + NADPH  (cytosol)
   Genes: ECP_3709

43. L-fuculose 1-phosphate aldolase, EC 4.1.2.17
   L-Fuculose 1-phosphate <=> Dihydroxyacetone phosphate + L-Lactaldehyde  (cytosol)
   Genes: ECP_2716 or ECP_2783

44. Rhamnulose-1-phosphate aldolase, EC 4.1.2.19
   L-Rhamnulose 1-phosphate <=> Dihydroxyacetone phosphate + L-Lactaldehyde  (cytosol)
   Genes: ECP_4112

45. Lactaldehyde dehydrogenase, EC 1.2.1.22
   H2O + L-Lactaldehyde + NAD+ => 2 H+ + L-Lactate + NADH  (cytosol)
   Genes: ECP_1420

46. Lacaldehyde reductase (S-propane-1,2-diol forming), EC 1.1.1.77
   H+ + L-Lactaldehyde + NADH <=> (S)-Propane-1,2-diol + NAD+  (cytosol)
   Genes: ECP_2782

47. Methylisocitrate lyase, EC 4.1.3.30
   Methylisocitrate <=> Pyruvate + Succinate  (cytosol)
   Genes: ECP_0407

48. Propanoyl-CoA: succinate CoA-transferase, EC 2.8.3.1
   Propanoyl-CoA + Succinate => Propionate (n-C3:0) + Succinyl-CoA  (cytosol)
   Genes: ECP_2909

49. Acetate-CoA ligase (ADP-forming), EC 6.2.1.13
   ATP + CoA + Propionate (n-C3:0) => ADP + Phosphate + Propanoyl-CoA  (cytosol)
   Genes: ECP_4301

50. 2-methylcitrate synthase, EC 2.3.3.5
   H2O + Oxaloacetate + Propanoyl-CoA => 2-Methylcitrate + CoA + H+  (cytosol)
   Genes: ECP_0408

51. 2-methylcitrate dehydratase, EC 4.2.1.79
   2-Methylcitrate => Cis-2-Methylaconitate + H2O  (cytosol)
   Genes: ECP_0409

52. 2-methylisocitrate dehydratase, EC 4.2.1.99
   Cis-2-Methylaconitate + H2O <=> Methylisocitrate  (cytosol)
   Genes: ECP_0125

53. Phosphate acetyltransferase, EC 2.3.1.8, 2.3.1.222
   Phosphate + Propanoyl-CoA => CoA + Propanoyl phosphate  (cytosol)
   Genes: ECP_2336

54. Propionate kinase, EC 2.7.2.15
   ADP + Propanoyl phosphate <=> ATP + Propionate (n-C3:0)  (cytosol)
   Genes: ECP_3208

55. Methylmalonyl-CoA mutase
   Succinyl-CoA => (S)-Methylmalonyl-CoA  (cytosol)
   Genes: ECP_2909

56. Methylmalonyl-CoA mutase, EC 5.4.99.2
   Succinyl-CoA => (R)-Methylmalonyl-CoA  (cytosol)
   Genes: ECP_2909

57. Adenosine hydrolase, EC 3.2.2.8, 3.2.2.7, 3.2.2.1
   Adenosine + H2O => Adenine + D-Ribose  (cytosol)
   Genes: ECP_0028

58. Ribokinase, EC 2.7.1.15
   ATP + D-Ribose => ADP + H+ + Alpha-D-Ribose 5-phosphate  (cytosol)
   Genes: ECP_3952

59. Phosphopentomutase, EC 5.4.2.7, 5.4.2.2
   Alpha-D-Ribose 1-phosphate <=> Alpha-D-Ribose 5-phosphate  (cytosol)
   Genes: ECP_3465 or ECP_4767

60. Ribose 5-phosphate phosphatase
   H2O + Alpha-D-Ribose 5-phosphate => Phosphate + D-Ribose  (cytosol)
   Genes: ECP_0835

61. Alcohol dehydrogenase (glycerol), EC 1.1.1.72, 1.1.1.21
   D-Glyceraldehyde + H+ + NADH <=> Glycerol + NAD+  (cytosol)
   Genes: ECP_0421

62. Glycerol dehydrogenase, EC 1.1.1.6
   Glycerol + NAD+ => Dihydroxyacetone + H+ + NADH  (cytosol)
   Genes: ECP_4159

63. Dihydroxyacetone phosphotransferase, EC 2.7.1.121
   Dihydroxyacetone + Phosphoenolpyruvate => Dihydroxyacetone phosphate + Pyruvate  (cytosol)
   Genes: ECP_1248 and ECP_1247 and ECP_1246 and ECP_2439 and ECP_2440

64. Glycerol kinase, EC 2.7.1.30
   ATP + Glycerol => ADP + Glycerol 3-phosphate + H+  (cytosol)
   Genes: ECP_4135

65. Glycerol-3-phosphatase, EC 3.1.3.2, 3.1.3.21
   Glycerol 3-phosphate + H2O => Glycerol + Phosphate  (cytosol)
   Genes: ECP_0835

66. Aldehyde dehydrogenase (propanal, NADP)
   H2O + NADP+ + Propanal => 2 H+ + NADPH + Propionate (n-C3:0)  (cytosol)
   Genes: aldB

67. Aldehyde dehydrogenase (butanal, NAD)
   Butanal + H2O + NAD+ => Butyrate (n-C4:0) + 2 H+ + NADH  (cytosol)

68. Acetyl-CoA:butyrate-CoA transferase, EC 2.8.3.8
   Acetyl-CoA + Butyrate (n-C4:0) => Acetate + Butanoyl-CoA  (cytosol)
   Genes: atoD and ECP_2266

69. Allose kinase, EC 2.7.1.55
   D-Allose + ATP => ADP + D-Allose 6-phosphate + H+  (cytosol)
   Genes: ECP_4326

70. Allose 6-phosphate isomerase, EC 5.3.1.6
   D-Allose 6-phosphate <=> Allulose 6-phosphate  (cytosol)
   Genes: ECP_4333

71. Allantoate amidohydrolase, EC 3.5.3.9
   Allantoate + 2 H2O + 2 H+ => CO2 + 2 Ammonium + (-)-Ureidoglycolate  (cytosol)
   Genes: ECP_0576

72. Ureidoglycolate dehydrogenase, EC 1.1.1.154, 1.1.1.350
   NAD+ + (-)-Ureidoglycolate => H+ + NADH + Oxalureate  (cytosol)
   Genes: ECP_0577

73. Altronate hydrolase, EC 4.2.1.7
   D-Altronate => 2-Dehydro-3-deoxy-D-gluconate + H2O  (cytosol)
   Genes: ECP_3182

74. 2-dehydro-3-deoxygluconokinase, EC 2.7.1.45, 2.7.1.178
   2-Dehydro-3-deoxy-D-gluconate + ATP => 2-Dehydro-3-deoxy-D-gluconate 6-phosphate + ADP + H+  (cytosol)
   Genes: ECP_3626

75. L-arabinose isomerase, EC 5.3.1.4, 5.3.1.5
   L-Arabinose <=> L-Ribulose  (cytosol)
   Genes: ECP_0063

76. L-ribulokinase (L-ribulose), EC 2.7.1.16
   ATP + L-Ribulose => ADP + H+ + L-Ribulose 5-phosphate  (cytosol)
   Genes: ECP_0064

77. L-ribulose-phosphate 4-epimerase, EC 5.1.3.4
   L-Ribulose 5-phosphate <=> D-Xylulose 5-phosphate  (cytosol)
   Genes: ECP_4443 or ECP_3688 or ECP_0062

78. Cytidine hydrolase, EC 3.2.2.3, 3.2.2.8
   Cytidine + H2O => Cytosine + D-Ribose  (cytosol)
   Genes: ECP_2202 or ECP_0674 or ECP_0028

79. 2,3-diaminopropionate amonnia lyase, EC 4.3.1.15
   2,3-diaminopropionate + H2O => 2 Ammonium + Pyruvate  (cytosol)
   Genes: ECP_2865

80. Diacetylchitobiose-6-phosphate hydrolase
   Diacetylchitobiose-6-phosphate + H2O => N-Acetyl-D-glucosamine 6-phosphate + N-Acetyl-D-glucosamine  (cytosol)
   Genes: ECP_1680

81. L-ascorbate 6-phosphate lactonase, EC 3.1.1.-
   L-ascorbate-6-phosphate + H2O => 3-keto-L-gulonate-6-phosphate + H+  (cytosol)
   Genes: ECP_4437

82. 3-keto-L-gulonate 6-phosphate decarboxylase, EC 4.1.1.85
   3-keto-L-gulonate-6-phosphate + H+ => CO2 + L-Xylulose 5-phosphate  (cytosol)
   Genes: ECP_4441 or ECP_3686

83. L-xylulose 5-phosphate 3-epimerase, EC 5.-.-.-, 5.1.3.22
   L-Xylulose 5-phosphate => L-Ribulose 5-phosphate  (cytosol)
   Genes: ECP_4442

84. 2,3 dioxo-L-gulonate reductase, EC 1.1.1.130
   2,3-Dioxo-L-gulonate + H+ + NADH => 3-Dehydro-L-gulonate + NAD+  (cytosol)
   Genes: ECP_3679

85. 3-keto-L-gulonate kinase, EC 2.7.1.53
   3-Dehydro-L-gulonate + ATP => 3-keto-L-gulonate-6-phosphate + ADP + H+  (cytosol)
   Genes: ECP_3685

86. D(-)-tartrate dehydratase, EC 4.2.1.81
   D-tartrate => H2O + Oxaloacetate  (cytosol)
   Genes: ECP_1556

87. Dihydropteridine reductase, EC 1.5.1.34
   6,7-Dihydropteridine + 3 H+ + NADPH => NADP+ + 5,6,7,8-tetrahydropteridine  (cytosol)
   Genes: ECP_0609 Closed in the default model.

88. Dihydropteridine reductase (NADH), EC 1.5.1.34
   6,7-Dihydropteridine + 3 H+ + NADH => NAD+ + 5,6,7,8-tetrahydropteridine  (cytosol)
   Genes: ECP_0609 Closed in the default model.

89. 2,5-diketo-D-gluconate reductase
   2,5-diketo-D-gluconate + H+ + NADPH => 2-Dehydro-L-gulonate + NADP+  (cytosol)
   Genes: ECP_0213 or ECP_3095

90. 2-Dehydro-L-gulonate reductase to gluconate (NADH)
   2-Dehydro-L-gulonate + H+ + NADH => D-Gluconate + NAD+  (cytosol)
   Genes: ECP_3656

91. 5-dehydro-D-gluconate reductase, EC 1.1.1.69
   5-Dehydro-D-gluconate + H+ + NADPH <=> D-Gluconate + NADP+  (cytosol)
   Genes: ECP_4515

92. Gluconokinase, EC 2.7.1.12
   ATP + D-Gluconate => 6-Phospho-D-gluconate + ADP + H+  (cytosol)
   Genes: idnK or ECP_3532

93. 2-Dehydro-L-gulonate reductase to gluconate (NADPH)
   2-Dehydro-L-gulonate + H+ + NADPH => D-Gluconate + NADP+  (cytosol)
   Genes: ECP_3656

94. 2-dehydro-L-gulonate reductase (NADH)
   2-Dehydro-L-gulonate + H+ + NADH => L-Idonate + NAD+  (cytosol)
   Genes: ECP_3656

95. L-idonate 5-dehydrogenase, EC 1.1.1.264, 1.1.1.366
   5-Dehydro-D-gluconate + H+ + NADH <=> L-Idonate + NAD+  (cytosol)
   Genes: ECP_4516

96. 2-dehydro-L-gulonate reductase (NADPH)
   2-Dehydro-L-gulonate + H+ + NADPH => L-Idonate + NADP+  (cytosol)
   Genes: ECP_3656

97. 2,5-diketo-D-gluconate reductase (NADH)
   2,5-diketo-D-gluconate + H+ + NADH => 5-Dehydro-D-gluconate + NAD+  (cytosol)
   Genes: ECP_3656

98. L-indonate 5-dehydrogenase (NADP), EC 1.1.1.264
   5-Dehydro-D-gluconate + H+ + NADPH => L-Idonate + NADP+  (cytosol)
   Genes: ECP_4516

99. 2,5-diketo-D-gluconate reductase (NADPH), EC 1.1.1.215
   2,5-diketo-D-gluconate + H+ + NADPH => 5-Dehydro-D-gluconate + NADP+  (cytosol)
   Genes: ECP_3656

100. Fructose-1-phosphate kinase, EC 2.7.1.56
   ATP + D-Fructose 1-phosphate => ADP + D-Fructose 1,6-bisphosphate + H+  (cytosol)
   Genes: ECP_2208

101. L-fucose isomerase, EC 5.3.1.3
   L-Fucose <=> L-fuculose  (cytosol)
   Genes: ECP_2785

102. L-fuculokinase, EC 2.7.1.51
   ATP + L-fuculose => ADP + L-Fuculose 1-phosphate + H+  (cytosol)
   Genes: ECP_2786

103. Glycerol-2-phosphate phosphatase, EC 3.1.3.19
   Glycerol 2-phosphate + H2O => Glycerol + Phosphate  (cytosol)
   Genes: ECP_2538

104. Glycerol 2-phosphate phosphatase (periplasmic), EC 3.1.3.19
   Glycerol 2-phosphate + H2O => Glycerol + Phosphate  (periplasm)
   Genes: ECP_4283

105. Galactarate dehydratase, EC 4.2.1.42
   D-Galactarate => 5-Dehydro-4-deoxy-D-glucarate + H2O  (cytosol)
   Genes: ECP_3218

106. 5-dehydro-4-deoxyglucarate aldolase, EC 4.1.2.20
   5-Dehydro-4-deoxy-D-glucarate => 2-Hydroxy-3-oxopropanoate + Pyruvate  (cytosol)
   Genes: ECP_3216

107. Hydroxypyruvate isomerase, EC 5.3.1.22
   Hydroxypyruvate <=> 2-Hydroxy-3-oxopropanoate  (cytosol)
   Genes: ECP_0569

108. Tartronate semialdehyde reductase, EC 1.1.1.60
   2-Hydroxy-3-oxopropanoate + H+ + NADH <=> (R)-Glycerate + NAD+  (cytosol)
   Genes: ECP_0570 or ECP_3215

109. L-galactonate oxidoreductase, EC 1.1.1.
   L-Galactonate + NAD+ => H+ + NADH + D-Tagaturonate  (cytosol)
   Genes: ECP_4689

110. Glucuronate isomerase (D-galacturonate), EC 5.3.1.12
   D-Galacturonate <=> D-Tagaturonate  (cytosol)
   Genes: ECP_3183

111. Tagaturonate reductase, EC 1.1.1.58
   D-Altronate + NAD+ <=> H+ + NADH + D-Tagaturonate  (cytosol)
   Genes: ECP_1505

112. Galactonate dehydratase, EC 4.2.1.140, 4.2.1.6
   D-Galactonate => 2-Dehydro-3-deoxy-D-galactonate + H2O  (cytosol)
   Genes: ECP_3893

113. 2-dehydro-3-deoxygalactonokinase, EC 2.7.1.58, 2.7.1.178
   2-Dehydro-3-deoxy-D-galactonate + ATP => 2-Dehydro-3-deoxy-D-galactonate 6-phosphate + ADP + H+  (cytosol)
   Genes: ECP_3895

114. Glucarate dehydratase, EC 4.2.1.40
   D-Glucarate => 5-Dehydro-4-deoxy-D-glucarate + H2O  (cytosol)
   Genes: ECP_2769 or ECP_2768

115. Aldose-1-epimerase, EC 5.1.3.3
   Beta D-Galactose => D-Galactose  (periplasm)
   Genes: ECP_0767

116. A-galactosidase (melibiose), EC 3.2.1.22
   H2O + Melibiose => D-Galactose + D-Glucose  (cytosol)
   Genes: ECP_4362

117. Galactokinase, EC 2.7.1.6
   ATP + D-Galactose <=> ADP + Alpha-D-Galactose 1-phosphate + H+  (cytosol)
   Genes: ECP_2085 or ECP_0768

118. Galactitol-1-phosphate dehydrogenase, EC 1.1.1.251
   Galactitol 1-phosphate + NAD+ <=> H+ + NADH + D-Tagatose 6-phosphate  (cytosol)
   Genes: gatD

119. Phosphofructokinase, EC 2.7.1.11, 2.7.1.144, 2.7.1.56
   ATP + D-Tagatose 6-phosphate => ADP + H+ + D-Tagatose 1,6-biphosphate  (cytosol)
   Genes: ECP_4125

120. Glucuronate isomerase (D-glucuronate), EC 5.3.1.12
   D-Glucuronate <=> D-Fructuronate  (cytosol)
   Genes: ECP_3183

121. Mannonate oxidoreductase, EC 1.1.1.57
   D-Mannonate + NAD+ <=> D-Fructuronate + H+ + NADH  (cytosol)
   Genes: ECP_4659

122. Hydroxypyruvate reductase (NADH), EC 1.1.1.26, 1.1.1.29, 1.1.1.81
   H+ + Hydroxypyruvate + NADH => (R)-Glycerate + NAD+  (cytosol)
   Genes: ECP_1025 or ECP_3656

123. Hydroxypyruvate reductase (NADPH), EC 1.1.1.79, 1.1.1.81
   H+ + Hydroxypyruvate + NADPH => (R)-Glycerate + NADP+  (cytosol)
   Genes: ECP_1025 or ECP_3656

124. Acetyl-CoA:hexanoate-CoA transferase, EC 2.8.3.8
   Acetyl-CoA + Hexanoate (n-C6:0) => Acetate + Hexanoyl-CoA (n-C6:0CoA)  (cytosol)
   Genes: atoD and ECP_2266

125. B-galactosidase, EC 3.2.1.23, 3.2.1.108
   H2O + Lactose => D-Galactose + D-Glucose  (cytosol)
   Genes: ECP_0417

126. B-galactosidase, EC 3.2.1.23, 3.2.1.108
   H2O + Lactose => D-Galactose + D-Glucose  (periplasm)
   Genes: ECP_2171

127. Lyxose isomerase, EC 5.3.1.-
   L-Lyxose => L-Xylulose  (cytosol)
   Genes: ECP_4113

128. L-xylulokinase, EC 2.7.1.53
   ATP + L-Xylulose => ADP + H+ + L-Xylulose 5-phosphate  (cytosol)
   Genes: ECP_0064 or ECP_3685

129. Malate decarboxylating oxidoreductase (decarboxylating), EC 1.1.1.83
   D-Malate + NAD+ => CO2 + NADH + Pyruvate  (cytosol)
   Genes: dmlA

130. D-mannonate hydrolyase, EC 4.2.1.8
   D-Mannonate => 2-Dehydro-3-deoxy-D-gluconate + H2O  (cytosol)
   Genes: ECP_4658

131. 2-Oxobutanoate formate lyase, EC 2.3.1.54
   2-Oxobutanoate + CoA => Formate + Propanoyl-CoA  (cytosol)
   Genes: ((ECP_0913 and ECP_3207) and ECP_2581) or (ECP_0913 and ECP_3207)

132. Formyl-CoA Transferase, EC 2.8.3.16
   Formyl-CoA(4-) + Oxalate <=> Formate + Oxalyl-CoA  (cytosol)
   Genes: ECP_2399

133. Oxalyl-CoA decarboxylase, EC 4.1.1.8
   H+ + Oxalyl-CoA => CO2 + Formyl-CoA(4-)  (cytosol)
   Genes: ECP_2398

134. Phytase (periplasm)
   6 H2O + Myo-Inositol hexakisphosphate => Myo-Inositol + 6 Phosphate  (periplasm)
   Genes: ECP_0985

135. Phosphoglycolate phosphatase, EC 3.1.3.18
   2-Phosphoglycolate + H2O => Glycolate + Phosphate  (cytosol)
   Genes: ECP_3470

136. Glycolate oxidase
   Glycolate + Ubiquinone-8 => Glyoxylate + Ubiquinol-8  (cytosol)
   Genes: ECP_3057 and ECP_3055 and ECP_3056

137. Glycolate oxidase
   Glycolate + Menaquinone 8 => Glyoxylate + Menaquinol 8  (cytosol)
   Genes: ECP_3057 and ECP_3055 and ECP_3056

138. Glycolate oxidase
   2-Demethylmenaquinone 8 + Glycolate => 2-Demethylmenaquinol 8 + Glyoxylate  (cytosol)
   Genes: ECP_3057 and ECP_3055 and ECP_3056

139. Phosphomannomutase, EC 5.4.2.8
   D-Mannose 1-phosphate <=> D-Mannose 6-phosphate  (cytosol)
   Genes: ECP_2088

140. Mannose 6-phosphate phosphatase
   H2O + D-Mannose 6-phosphate => D-Mannose + Phosphate  (cytosol)
   Genes: ECP_0835

141. Hexokinase (D-mannose:ATP), EC 2.7.1.1, 2.7.1.7
   ATP + D-Mannose => ADP + H+ + D-Mannose 6-phosphate  (cytosol)

142. Phosphopentomutase 2 (deoxyribose), EC 5.4.2.7
   2-Deoxy-D-ribose 1-phosphate <=> 2-Deoxy-D-ribose 5-phosphate  (cytosol)
   Genes: ECP_4767

143. Deoxyribose-phosphate aldolase, EC 4.1.2.4
   2-Deoxy-D-ribose 5-phosphate => Acetaldehyde + Glyceraldehyde 3-phosphate  (cytosol)
   Genes: ECP_4765

144. Aldehyde dehydrogenase (acetaldehyde, NADP), EC 1.2.1.4, 1.2.1.-, 1.2.1.5
   Acetaldehyde + H2O + NADP+ => Acetate + 2 H+ + NADPH  (cytosol)
   Genes: aldB

145. Ribose 1-phosphokinase
   ATP + Alpha-D-Ribose 1-phosphate => ADP + H+ + D-Ribose 1,5-bisphosphate  (cytosol)

146. Ribose-1,5-bisphosphokinase, EC 2.7.4.23
   ATP + D-Ribose 1,5-bisphosphate => ADP + 5-Phospho-alpha-D-ribose 1-diphosphate  (cytosol)
   Genes: ECP_4337

147. Ribose 5-phosphate phosphatase
   H2O + Alpha-D-Ribose 5-phosphate => Phosphate + D-Ribose  (periplasm)
   Genes: ECP_4283

148. L(+)-tartrate dehydratase, EC 4.2.1.32
   L-tartrate => H2O + Oxaloacetate  (cytosol)
   Genes: ECP_3151 and ECP_3152

149. Taurine dioxygenase, EC 1.14.11.17
   2-Oxoglutarate + O2 + Taurine => Aminoacetaldehyde + CO2 + H+ + Sulfite + Succinate  (cytosol)
   Genes: ECP_0431

150. L-rhamnose isomerase, EC 5.3.1.14
   L-Rhamnose <=> L-Rhamnulose  (cytosol)
   Genes: ECP_4113

151. Rhamnulokinase, EC 2.7.1.5
   ATP + L-Rhamnulose => ADP + H+ + L-Rhamnulose 1-phosphate  (cytosol)
   Genes: ECP_4114

152. UDP-N-acetyl-D-galactosamine pyrophosphohydrolase (periplasm), EC 3.6.1.45
   H2O + UDP-N-acetyl-D-galactosamine => N-Acetyl-D-galactosamine 1-phosphate + 2 H+ + UMP  (periplasm)
   Genes: ECP_0541

153. N-acetyl-D-galactosamine 1-phosphatase (periplasm), EC 3.1.3.10
   N-Acetyl-D-galactosamine 1-phosphate + H2O => N-Acetyl-D-galactosamine + Phosphate  (periplasm)

154. UDP-N-acetyl-D-glucosamine pyrophosphohydrolase (periplasm), EC 3.6.1.45
   H2O + UDP-N-acetyl-D-glucosamine => N-Acetyl-D-glucosamine 1-phosphate + 2 H+ + UMP  (periplasm)
   Genes: ECP_0541

155. N-acetyl-D-glucosamine 1-phosphatase (periplasm), EC 3.1.3.10
   N-Acetyl-D-glucosamine 1-phosphate + H2O => N-Acetyl-D-glucosamine + Phosphate  (periplasm)

156. Alpha,alpha-trehalase (periplasm), EC 3.2.1.28
   H2O + Trehalose => 2 D-Glucose  (periplasm)
   Genes: ECP_1245

157. UDPgalactose pyrophosphohydrolase, EC 3.6.1.45
   H2O + UDPgalactose => Alpha-D-Galactose 1-phosphate + 2 H+ + UMP  (periplasm)
   Genes: ECP_0541

158. D-galactose 1-phosphatase, EC 3.1.3.94
   Alpha-D-Galactose 1-phosphate + H2O => D-Galactose + Phosphate  (periplasm)
   Genes: ECP_1001

159. UDPglucose pyrophosphohydrolase, EC 3.6.1.8, 3.6.1.45, 3.6.1.9
   H2O + UDPglucose => D-Glucose 1-phosphate + 2 H+ + UMP  (periplasm)
   Genes: ECP_0541

160. UDP-D-glucuronate pyrophosphohydrolase (periplasm)
   H2O + UDP-D-glucuronate => D-Glucuronate 1-phosphate + 2 H+ + UMP  (periplasm)
   Genes: ECP_0541

161. Glucuronate 1-phosphate phosphatase (periplasm)
   D-Glucuronate 1-phosphate + H2O => D-Glucuronate + Phosphate  (periplasm)

162. Uridine hydrolase, EC 3.2.2.3
   H2O + Uridine => D-Ribose + Uracil  (cytosol)
   Genes: ECP_2202 or ECP_0674 or ECP_0028

163. Deoxyribokinase, EC 2.7.1.15
   ATP + Deoxyribose => 2-Deoxy-D-ribose 5-phosphate + ADP + H+  (cytosol)
   Genes: ECP_2983

164. D Tagatose 1 phosphate kinase
   ATP + D-Tagatose-1-phosphate => ADP + H+ + D-Tagatose 1,6-biphosphate  (cytosol)
   Genes: ECP_1670

165. Xylose isomerase, EC 5.3.1.5
   D-Xylose <=> D-Xylulose  (cytosol)
   Genes: ECP_3668

166. Xylulokinase, EC 2.7.1.17
   ATP + D-Xylulose => ADP + H+ + D-Xylulose 5-phosphate  (cytosol)
   Genes: ECP_0064 or ECP_3667

167. Arginine deiminase, EC 3.5.3.6
   L-Arginine + H2O => L-Citrulline + Ammonium  (cytosol)
   Genes: ECP_4500

168. Chitobiose-6-phosphate hydrolase
   Chitobiose-6-phosphate + H2O => N-Acetyl-D-glucosamine 6-phosphate + N-Acetyl-D-glucosamine  (cytosol)
   Genes: ECP_1680 Closed in the default model.

169. Sucrose hydrolyzing enzyme, EC 3.2.1.26, 3.2.1.10, 2.4.1.9, 2.4.1.10, 3.2.1.48, 3.2.1.20, 2.4.1.4
   H2O + Sucrose => D-Fructose + D-Glucose  (cytosol)
   Genes: ECP_2388

170. Salicin hydrolase, EC 3.2.1.21
   H2O + Salicin => 2-(Hydroxymethyl)phenol + D-Glucose  (cytosol)
   Genes: ECP_1516

171. Cellobiose hydrolase, EC 3.2.1.86
   Cellobiose 6 phosphate => D-Glucose 6-phosphate + D-Glucose  (cytosol)
   Genes: ECP_1516

172. Cellobiose hydrolase, EC 3.2.1.21, 3.2.1.74
   Cellobiose => 2 D-Glucose  (cytosol)
   Genes: ECP_1516

173. L-fucose isomerase, EC 5.3.1.3
   D Arabinose <=> D-Ribulose  (cytosol)
   Genes: ECP_2785

174. Galactosamine-6-phosphate isomerase
   N Acetyl D galactosamine 6 phosphate => D-Tagatose 6-phosphate  (cytosol)
   Genes: ECP_3233